# B4GALT6 (Beta-1,4-galactosyltransferase 6, Q9UBX8, 1), Homo sapiens

Lipid metabolism enzyme curated in SwissLipids (SLP:000001379). Curated reactions: 1.

- UDP-alpha-D-galactose + Glucosyl ceramide (d18:1(4E)) => UDP + H+ + Lactosyl ceramide (d18:1(4E)) [RHEA:31496]